# raffinose fructohydrolase
KEGG reaction R02410

Equation:
Raffinose + H2O <=> Melibiose + D-Fructose

Compounds:
H2O (C00001, H2O)
D-Fructose (C00095, C6H12O6)
Raffinose (C00492, C18H32O16)
Melibiose (C05402, C12H22O11)

Substrate-product pairs:
D-Fructose / Raffinose (RC00028)
Raffinose / Melibiose (RC00077)

Pathways:
Galactose metabolism (map00052)
Metabolic pathways (map01100)

Enzymes:
beta-fructofuranosidase (EC 3.2.1.26)

Orthologs:
beta-fructofuranosidase (INV, sacA, K01193): budding yeast SUC2; Arabidopsis ATBETAFRUCT4, FRUCT5, AT1G62660, cwINV4, CWINV5, ATBFRUCT1, CWINV2, cwINV6
beta-fructofuranosidase (CINV, K28898): Arabidopsis A/N-InvD, CINV1, A/N-InvA, A/N-InvF, INVH, A/N-InvC, CINV2, A/N-InvB, INV-E

Comment:
Same as: R06100
